# Guanylate cyclase D (gene GUCY2D, UniProt A0A0U1RPR8, HMDBP13593)

Organism: Mus musculus
EC: 4.6.1.2
Specific function: Functions as an olfactory receptor activated by urine odorants, uroguanylin and guanylin and as well by the volatile semiochemicals carbon disulfide (CS2) and carbon dioxide (CO2) (PubMed:17724338, PubMed:17702944, PubMed:20637621). Has guanylate cyclase activity upon binding of the ligand (By similarity). Activation of GUCY2D neurons leads to the cGMP-dependent activation of the CNGA3 channels, membrane depolarization and an increase in action potential frequency (PubMed:17724338, PubMed:20637621). Signaling pathways activated by GUCY2D may trigger social behaviors such as acquisition of food preference (PubMed:20637621).
Domains: Guanylate_cyc (PF00211), ANF_receptor (PF01094), Pkinase_Tyr (PF07714)

## Associated metabolites
Guanylin; Uroguanylin

## Pathways
Olfactory transduction (map04740); Phototransduction (map04744); Purine metabolism (map00230)

## Gene Ontology
Biological process: receptor guanylyl cyclase signaling pathway; positive regulation of cGMP-mediated signaling; olfactory learning; olfactory behavior; detection of chemical stimulus involved in sensory perception of smell; detection of carbon dioxide; cGMP biosynthetic process; signal transduction; sensory perception of smell; intracellular signal transduction
Cellular component: plasma membrane; non-motile cilium; ciliary membrane; integral to membrane
Molecular function: odorant binding; olfactory receptor activity; peptide receptor activity; ATP binding; protein kinase activity; natriuretic peptide receptor activity; guanylate cyclase activity

## References
PMID 19468303, PMID 9096404, PMID 17724338, PMID 17702944, PMID 20637621